D-tagatose 6-phosphate degradation in Escherichia coli (strain UTI89 / UPEC)

Class: Carbohydrate metabolism

Sub-pathway: D-glyceraldehyde 3-phosphate and glycerone phosphate from D-tagatose 6-phosphate
Step 2 of 2: D-tagatose-1,6-bisphosphate aldolase subunit GatY, gene gatY (UTI89_C2369), UniProt Q1R9X7, EC 4.1.2.40
  D-tagatofuranose 1,6-bisphosphate = D-glyceraldehyde 3-phosphate + dihydroxyacetone phosphate [RHEA:22948]
  Cofactors: Zn(2+)
  Function: Catalytic subunit of the tagatose-1,6-bisphosphate aldolase GatYZ, which catalyzes the reversible aldol condensation of dihydroxyacetone phosphate (DHAP or glycerone-phosphate) with glyceraldehyde 3-phosphate (G3P) to produce tagatose 1,6-bisphosphate (TBP). Requires GatZ subunit for full activity and stability. Is involved in the catabolism of galactitol.
  Evidence for the pathway: by sequence model
Step 2 of 2: D-tagatose-1,6-bisphosphate aldolase subunit GatZ, gene gatZ (UTI89_C2368), UniProt Q1R9X8
  Function: Component of the tagatose-1,6-bisphosphate aldolase GatYZ that is required for full activity and stability of the Y subunit. Could have a chaperone-like function for the proper and stable folding of GatY. When expressed alone, GatZ does not show any aldolase activity. Is involved in the catabolism of galactitol.
  Evidence for the pathway: by sequence model
Step 2 of 2: D-tagatose-1,6-bisphosphate aldolase subunit KbaY, gene kbaY (UTI89_C3568), UniProt Q1R6K0, EC 4.1.2.40
  D-tagatofuranose 1,6-bisphosphate = D-glyceraldehyde 3-phosphate + dihydroxyacetone phosphate [RHEA:22948]
  Cofactors: Zn(2+)
  Evidence for the pathway: by sequence model
Step 2 of 2: D-tagatose-1,6-bisphosphate aldolase subunit KbaZ, gene kbaZ (UTI89_C3561), UniProt Q1R6K7
  Function: Component of the tagatose-1,6-bisphosphate aldolase KbaYZ that is required for full activity and stability of the Y subunit. Could have a chaperone-like function for the proper and stable folding of KbaY. When expressed alone, KbaZ does not show any aldolase activity.
  Evidence for the pathway: by sequence model
